Enterovirus protease 3C
KEGG ortholog K25299
EC: 3.4.22.28

Pathways:
- Viral genome structure (map03230)
- Viral replication (map03240)
- Virion - Enterovirus (map03263)

Functional classification:
- KEGG Orthology (KO) > Brite Hierarchies > Protein families: metabolism > Peptidases and inhibitors
- KEGG Orthology (KO) > Brite Hierarchies > Viral protein families > Viral proteins
- Enzymes > 3. Hydrolases > 3.4  Acting on peptide bonds (peptidases) > 3.4.22  Cysteine endopeptidases > 3.4.22.28  picornain 3C
- Peptidases and inhibitors > Cysteine peptidases > Family C3: picornain family
- Viral proteins > +ssRNA viruses > Enterovirus

References:
- Kean KM et al. Substitution mutations at the putative catalytic triad of the poliovirus 3C protease have differential effects on cleavage at different sites. Virology 194:360-4 (1993) PMID:8097606
